WDFY2
Organism: Homo sapiens
Identifier: Q96P53
Protein name: WD repeat and FYVE domain-containing protein 2

Regulation collected from pathway and interaction resources:
1. MYC (Myc proto-oncogene protein) inhibits WDFY2 [SPIKE; PMID 17093053]
2. AR (Androgen receptor) regulates transcription of WDFY2 [HTRIdb; PMID 20610535]
3. FOXP3 (Forkhead box protein P3) regulates transcription of WDFY2 [HTRIdb; PMID 20554955]

Intercellular roles and location: intracellular